Steroids, Fluorinated
Macaca fascicularis, Comparative Toxicogenomics Database, MeSH D013259

Steroids, Fluorinated analog results in decreased activity of protein:
- CYP17A1 (PMID 11836100)
